Reaction: ADP + Phosphate + Phenylacetyl-CoA <-> ATP + Coenzyme A + Phenylacetic acid (SABIO-RK)

Archaeoglobus fulgidus: acetate---CoA ligase (ADP-forming) (EC 6.2.1.13), AF_1938 (O28341). Source: Novel type of ADP-forming acetyl coenzyme A synthetase in hyperthermophilic archaea: heterologous expression and characterization of isoenzymes from the sulfate reducer Archaeoglobus fulgidus and the methanogen Methanococcus jannaschii (PMID 11790732).
  Phosphate + Phenylacetyl-CoA + ADP => Phenylacetic acid + Coenzyme A + ATP; rate law Michaelis-Menten; recombinant; 55 °C; concentration(unknown compound) 0.00036 mg/ml, concentration(Phenylacetyl-CoA) 0 to 0.0001 M, concentration(ADP) 0.0005 M, concentration(Phosphate) 0.005 M, Km(Phenylacetyl-CoA) 1.7e-05 M, kcat 2.3 s^-1, kcat/Km(Phenylacetyl-CoA) 1.4e+05 M^-1 s^-1
  Coenzyme A + Phenylacetic acid + ATP => Phosphate + Phenylacetyl-CoA + ADP; rate law Michaelis-Menten; recombinant; 55 °C; concentration(Coenzyme A) 0.0005 M, Km(Phenylacetic acid) 0.0025 M, concentration(ATP) 0.002 M, kcat 3 s^-1, kcat/Km(Phenylacetic acid) 1200 M^-1 s^-1
Archaeoglobus fulgidus: acetate---CoA ligase (ADP-forming) (EC 6.2.1.13), AF_1211 (O29057). Source: Novel type of ADP-forming acetyl coenzyme A synthetase in hyperthermophilic archaea: heterologous expression and characterization of isoenzymes from the sulfate reducer Archaeoglobus fulgidus and the methanogen Methanococcus jannaschii (PMID 11790732).
  ADP + Phenylacetyl-CoA + Phosphate => Coenzyme A + Phenylacetic acid + ATP; rate law Michaelis-Menten; recombinant; 55 °C; concentration(ADP) 0.0005 M, concentration(Phosphate) 0.005 M, kcat 0.05 s^-1, concentration(unknown compound) 0.00036 mg/ml, concentration(Phenylacetyl-CoA) 0.001 M
  Coenzyme A + Phenylacetic acid + ATP => Phenylacetyl-CoA + ADP + Phosphate; rate law Michaelis-Menten; recombinant; 55 °C; concentration(ATP) 0.002 M, concentration(Coenzyme A) 0.0005 M, Km(Phenylacetic acid) 0.0001 M, kcat/Km(Phenylacetic acid) 1.1e+05 M^-1 s^-1, kcat 11.5 s^-1
Pyrococcus furiosus: acetate---CoA ligase (ADP-forming) (EC 6.2.1.13), acdBII (Q8TZY8), acdAII (Q8U3D6), acdBII (Q8TZY8). Source: Purification and characterization of two reversible and ADP-dependent acetyl coenzyme A synthetases from the hyperthermophilic archaeon Pyrococcus furiosus (PMID 8830684).
  Phenylacetyl-CoA + ADP + Phosphate => ATP + Coenzyme A + Phenylacetic acid; rate law Michaelis-Menten; pH 8.4, 80 °C; concentration(Phenylacetyl-CoA) 1e-06 to 0.0002 M, kcat 138 s^-1, Km(Phenylacetyl-CoA) 4e-06 M, kcat/Km(Phenylacetyl-CoA) 3.45e+07 M^-1 s^-1, concentration(ADP) 0.002 M, concentration(Phosphate) 0.01 M
  Phenylacetic acid + Coenzyme A + ATP => ADP + Phenylacetyl-CoA + Phosphate; pH 8.4, 80 °C; concentration(Coenzyme A) 0.0005 M, concentration(ATP) 0.002 M, kcat 89 s^-1, Km(Phenylacetic acid) 0.000768 M, kcat/Km(Phenylacetic acid) 1.2e+05 M^-1 s^-1, concentration(Phenylacetic acid) 0.0001 to 0.01 M